EC 1.1.1.190: indole-3-acetaldehyde reductase (NADH)

Other names: indoleacetaldehyde reductase
Class: Oxidoreductases (EC 1.-.-.-) > Acting on the CH-OH group of donors (EC 1.1.-.-) > With NAD(+) or NADP(+) as acceptor (EC 1.1.1.-)
Reaction catalysed:
- indole-3-ethanol + NAD(+) = indole-3-acetaldehyde + NADH + H(+)
Rhea reactions: indole-3-ethanol + NAD(+) = indole-3-acetaldehyde + NADH + H(+) (RHEA:14873)

Swiss-Prot proteins (1 in 1 organisms):
- Schizosaccharomyces pombe (strain 972 / ATCC 24843) (Fission yeast): SPAC19G12.09 (O13848)
